4-Chloro-L-lysine
KEGG compound C22137

Properties
- Formula: C6H13ClN2O2
- Exact mass: 180.0666
- Mol weight: 180.63

Reactions
- L-Lysine + 2-Oxoglutarate + Oxygen + Cl- + H+ <=> 4-Chloro-L-lysine + Succinate + CO2 + H2O (R12407, EC 1.14.20.-)
- 4-Chloro-L-lysine + Reduced acceptor + Oxygen <=> 2-Amino-4-chloro-4-pentenoic acid + Acceptor + Formaldehyde + Ammonia + H2O (R12408, EC 1.14.99.-)

Pathways
- Biosynthesis of various other secondary metabolites (map00997)
- Metabolic pathways (map01100)
- Biosynthesis of secondary metabolites (map01110)

Modules
- Ethynylserine biosynthesis, lysine => ethynylserine (M00906)

Cross-references
- PubChem: 405226328
